Ortholog: lipopolysaccharide export system ATP-binding protein
KEGG ortholog K06861
Symbol: lptB
EC: 7.5.2.5

Pathways
* ABC transporters (map02010)

Functional classification
* KEGG Orthology (KO) > Brite Hierarchies > Protein families: signaling and cellular processes > Transporters
* Enzymes > 7. Translocases > 7.5  Catalysing the translocation of carbohydrates and their derivatives > 7.5.2  Linked to the hydrolysis of a nucleoside triphosphate > 7.5.2.5  ABC-type lipopolysaccharide transporter
* Transporters > ABC transporters, prokaryotic type > ABC-2 type and other transporters > Lipopolysaccharide transporter
* Transporters > Other transporters > Pores ion channels

Genes in model organisms
* Escherichia coli K-12 MG1655: lptB
* Pseudomonas aeruginosa PAO1: PA4461
* Synechocystis sp. PCC 6803: slr0251

Cross-references
* COG: COG1137
* TC: 3.A.1.152 1.B.42.1

References
* Sperandeo P et al. Characterization of lptA and lptB, two essential genes implicated in lipopolysaccharide transport to the outer membrane of Escherichia coli. J Bacteriol 189:244-53 (2007) doi:10.1128/JB.01126-06
* Sperandeo P et al. Functional analysis of the protein machinery required for transport of lipopolysaccharide to the outer membrane of Escherichia coli. J Bacteriol 190:4460-9 (2008) doi:10.1128/JB.00270-08
